Curated chemical-gene interactions, Comparative Toxicogenomics Database
Organism: Homo sapiens

The compound results in increased activity of protein:
- TAAR1 (PMID 19725810)

Interactions in context:
- the compound inhibits the reaction [Norepinephrine binds to ADRB1 protein] (PMID 10344530)
- the compound inhibits the reaction [Norepinephrine binds to ADRB2 protein] (PMID 10344530)
- the compound inhibits the reaction [Norepinephrine binds to ADRB3 protein] (PMID 10344530)
- Desipramine inhibits the reaction [SLC6A2 protein promotes the reaction [the compound results in increased activity of TAAR1 protein]] (PMID 17234900)
- indatraline inhibits the reaction [SLC6A2 protein promotes the reaction [the compound results in increased activity of TAAR1 protein]] (PMID 17234900)
- SLC6A2 protein promotes the reaction [the compound results in increased activity of TAAR1 protein] (PMID 17234900)
- indatraline inhibits the reaction [SLC6A3 protein promotes the reaction [the compound results in increased activity of TAAR1 protein]] (PMID 17234900)
- Methylphenidate inhibits the reaction [SLC6A3 protein promotes the reaction [the compound results in increased activity of TAAR1 protein]] (PMID 17234900)
- SLC6A3 protein promotes the reaction [the compound results in increased activity of TAAR1 protein] (PMID 17234900)
- Citalopram inhibits the reaction [SLC6A4 protein promotes the reaction [the compound results in increased activity of TAAR1 protein]] (PMID 17234900)
- indatraline inhibits the reaction [SLC6A4 protein promotes the reaction [the compound results in increased activity of TAAR1 protein]] (PMID 17234900)
- SLC6A4 protein promotes the reaction [the compound results in increased activity of TAAR1 protein] (PMID 17234900)
- [the compound results in increased activity of TAAR1 protein] which results in increased abundance of Cyclic AMP (PMID 19725810)

Effects on cell and tissue processes:
- the compound results in increased lipid catabolic process, in Adipocytes, White (PMID 10344530)

Compound: Octopamine (MeSH D009655)
